Text mining of the figure suggests these Homo sapiens genes: TGFB2, TGFB1, RHOA, TGFB3

Caption: (A) Overview of TGF-β signaling. The ligands belonging to the TGF-β superfamily bind to type II receptor, which interacts with and phosphorylates type I receptor. R-Smads are phosphorylated by activated receptors and Co-Smad form a dimer with p-R-Smad, which then translocates into the nucleus and associates with DNA-binding cofactors to initiate transcription of target genes. (B) In melanoma, TGF-β ligands or Nodal can activate TGF-β signaling through Smad 2/3 to induce invasion, progression, and metastasis, and also inhibit antitumor immune response. Nodal overexpression is often related to Lefty down-regulation.
Paper: Exploring major signaling cascades in melanomagenesis: a rationale route for targetted skin cancer therapy. Paola M. Dantonio, et al. Biosci Rep. 2018 Oct 31;38(5):BSR20180511. PMC6167501, Figure 7
Pathway figure: TGFB signaling pathway in melanoma
